MNXR153558: Fe(III) reduction

Reaction: FADH2 + 2 Fe(3+) = FAD + 2 Fe(2+)
Mass and charge balanced.

The same reaction in each source database:
- BiGG FE3Ri (Fe(III) reduction): Flavin adenine dinucleotide oxidized + 2 Fe2+ mitochondria + 2 H+ = Flavin adenine dinucleotide reduced + 2 Iron (Fe3+)
- Rhea 30155: 2 Fe(3+) + FADH2 = 2 Fe(2+) + FAD + 3 H(+)
- ModelSEED rxn08491 (Fe(III) reduction; FE3Ri): FADH2 + 2 Fe+3 = FAD + 2 H+ + 2 Fe+2
